A human signalling or metabolic network element (an asterisk marks a variant)

Definition:
SgG2 -> (CCL26,CCL28)

Steps:
(1) SgG2 (gG) activates (CCL26,CCL28).

Perturbants:
- K23382 (SgG2)  gG; Simplexvirus envelope glycoprotein G

Genes:
- CCL26; C-C motif chemokine ligand 26 (GeneID 10344)
- CCL28; C-C motif chemokine ligand 28 (GeneID 56477)

The network described above: HSV2 SgG2 to CCR signaling
KEGG network element N01187, Homo sapiens
Type: Pathogen

Network maps:
- Cytokine-cytokine receptor interaction (viruses) (nt06150)

Pathways:
- Viral protein interaction with cytokine and cytokine receptor (hsa04061)

Diseases:
- Herpes simplex virus infection (H00365)

References:
- Viejo-Borbolla A et al. Enhancement of chemokine function as an immunomodulatory strategy employed by human herpesviruses. PLoS Pathog 8:e1002497 (2012) doi:10.1371/journal.ppat.1002497
